heptylparaben
Rattus norvegicus, Comparative Toxicogenomics Database, MeSH C481602

Heptylparaben results in decreased activity of protein:
- Cyp1a1, Cyp1a2, Cyp2b1, Cyp2c11, Cyp2e1, Cyp3a62 (PMID 27432241)

Heptylparaben results in increased expression of mRNA:
- Ppara (PMID 31472229)
